Analyses of interactions among SHR-specific genes
Genetic analysis of genes causing hypertension and stroke in spontaneously hypertensive rats: Gene expression profiles in the kidneys. YUKO WATANABE, et al. Int J Mol Med. 2015 Sep;36(3):712-724. PMC4533772, F2

Analyses of interactions among SHR-specific genes. Interactions among SHR-specific genes isolated when the rats were 3 and 6 weeks old were analyzed using IPA. The figure shows the gene-to-gene correlations identified. Genes were represented as nodes and the biological relationship between 2 nodes was represented as an edge (line). Edges signified different correlation's: solid lines represent direct interactions or associations and dotted lines represent indirect interactions or associations. Nodes were displayed using various shapes that represented the functional class of the gene product (refer to IPA for detailed node information). The 15 nodes on the left represented SHR-specific genes isolated at 3 weeks of age and the 21 nodes on the right represented SHR-specific genes isolated at 6 weeks of age. Interactions among SHR-specific genes were represented as orange edges and direct interactions between G-1 and G-2 genes were indicated by (i–v). Interactions after proposing the presence of Jun were represented as green edges. Nodes colored light blue represented BP-regulating genes categorized into GO:0003013 (circulatory system process) by DAVID () and/or categorized into cardiovascular disease (hypertension) by IPA () at 6 weeks of age. SHRs, spontaneously hypertensive rats; SHRSP, stroke-prone SHRs; IPA, Ingenuity Pathway Analysis; BP, blood pressure.

Text mining of the figure suggests these Homo sapiens genes: CYP24A1, GC, ENDOG, RXRG, APOH, ZBTB16, ACE, ITGAL, ITGA1, GDNF, AGTRAP, PCDH9, BCL6, NEFH, CFTR, SPIB, TSPAN1, EPHX2, SMPD3, TP73, DIO2, SOX2, ANKRD35, JUN
